EPS8L2: pathway-derived functional interactions
Reactome functional interaction network. Organism: Homo sapiens.

EPS8L2 is acted on by [activation] OTOG, OTOGL, STRC.
EPS8L2 is functionally linked, without direction, to [same complex] CAPZA1, CAPZA2, CAPZB, CASK, CDH23, CIB2, CLIC5, EPB41L1, EPB41L3, EPS8, ESPN, ESPNL, EZR, FSCN2, GRXCR1, GRXCR2, GSN, LHFPL5, MPP1, MSN, MYH9, MYO15A, MYO1C, MYO3A, MYO3B, MYO7A, PCDH15, PJVK, PLS1, RDX, RIPOR2, SPTAN1, SPTBN1, TMC1, TMC2, TMIE, TPRN, TRIOBP, TWF1, TWF2, USH1C, USH1G, WHRN, XIRP2.